Reaction: Cis-Myrist-7-Enoyl Coenzyme A (MNXM1092074) + NADP(+) (MNXM5) + 2 H2O (WATER) = tetradecanoyl-CoA (MNXM1104283) + O2 (MNXM735438) + NADPH (MNXM738702)
Not balanced or not checked.
Compounds:
- Cis-Myrist-7-Enoyl Coenzyme A (MNXM1092074; biggM:HC10784)
- NADP(+) (MNXM5; chebi:58349), C21H25N7O17P3, charge -3, SMILES NC(=O)C1=CC=C[N+]([C@@H]2O[C@H](COP(=O)([O-])OP(=O)([O-])OC[C@H]3O[C@@H](N4C=NC5=C4N=CN=C5N)[C@H](OP(=O)([O-])[O-])[C@@H]3O)[C@@H](O)[C@H]2O)=C1
- H2O (WATER; mnx:WATER), H2O, charge 0, SMILES [H]O[H]
- tetradecanoyl-CoA (MNXM1104283; chebi:57385), C35H58N7O17P3S, charge -4, SMILES CCCCCCCCCCCCCC(=O)SCCNC(=O)CCNC(=O)[C@H](O)C(C)(C)COP(=O)([O-])OP(=O)([O-])OC[C@H]1O[C@@H](N2C=NC3=C2N=CN=C3N)[C@H](O)[C@@H]1OP(=O)([O-])[O-]
- O2 (MNXM735438; chebi:15379), O2, charge 0, SMILES O=O
- NADPH (MNXM738702; chebi:57783), C21H26N7O17P3, charge -4, SMILES NC(=O)C1=CN([C@@H]2O[C@H](COP(=O)([O-])OP(=O)([O-])OC[C@H]3O[C@@H](N4C=NC5=C4N=CN=C5N)[C@H](OP(=O)([O-])[O-])[C@@H]3O)[C@@H](O)[C@H]2O)C=CC1

The same reaction in each source database:
- BiGG: 2 H2O H2O + Nicotinamide adenine dinucleotide phosphate + Cis-Myrist-7-Enoyl Coenzyme A = H+ + Nicotinamide adenine dinucleotide phosphate - reduced + O2 O2 + Tetradecanoyl-CoA (n-C14:0CoA)

Names: Stearoyl Coenzyme A 9-Desaturase

Source identifiers: BiGG HMR_2282
MetaNetX MNXR158488
